Glycolysis in Staphylococcus aureus (strain MRSA252)

Class: Carbohydrate degradation

Sub-pathway: D-glyceraldehyde 3-phosphate and glycerone phosphate from D-glucose
Step 2 of 4: Glucose-6-phosphate isomerase, gene pgi (SAR0924), UniProt Q6GIC6, EC 5.3.1.9
  alpha-D-glucose 6-phosphate = beta-D-fructose 6-phosphate [RHEA:11816]
  Location: Cytoplasm
  Function: Catalyzes the reversible isomerization of glucose-6-phosphate to fructose-6-phosphate.
  Evidence for the pathway: by sequence model
Step 3 of 4: ATP-dependent 6-phosphofructokinase, gene pfkA (SAR1777), UniProt Q6GG08, EC 2.7.1.11
  beta-D-fructose 6-phosphate + ATP = beta-D-fructose 1,6-bisphosphate + ADP + H(+) [RHEA:16109]
  Cofactors: Mg(2+)
  Regulation: Allosterically activated by ADP and other diphosphonucleosides, and allosterically inhibited by phosphoenolpyruvate.
  Location: Cytoplasm
  Function: Catalyzes the phosphorylation of D-fructose 6-phosphate to fructose 1,6-bisphosphate by ATP, the first committing step of glycolysis.
  Evidence for the pathway: by sequence model
Step 4 of 4: Fructose-bisphosphate aldolase, gene fba (SAR2213), UniProt Q6GEV0, EC 4.1.2.13
  beta-D-fructose 1,6-bisphosphate = D-glyceraldehyde 3-phosphate + dihydroxyacetone phosphate [RHEA:14729]
  Cofactors: Zn(2+)
Step 4 of 4: Fructose-bisphosphate aldolase class 1, gene fda (SAR2684), UniProt Q6GDJ7, EC 4.1.2.13
  beta-D-fructose 1,6-bisphosphate = D-glyceraldehyde 3-phosphate + dihydroxyacetone phosphate [RHEA:14729]
  Evidence for the pathway: by sequence model

Sub-pathway: D-glyceraldehyde 3-phosphate from glycerone phosphate
Step 1 of 1: Triosephosphate isomerase, gene tpiA (SAR0830), UniProt Q6GIL6, EC 5.3.1.1
  D-glyceraldehyde 3-phosphate = dihydroxyacetone phosphate [RHEA:18585]
  Location: Cytoplasm
  Evidence for the pathway: by sequence model

Sub-pathway: pyruvate from D-glyceraldehyde 3-phosphate
Step 1 of 5: Glyceraldehyde-3-phosphate dehydrogenase 1, gene gapA1 (SAR0828), UniProt Q6GIL8, EC 1.2.1.12
  D-glyceraldehyde 3-phosphate + phosphate + NAD(+) = (2R)-3-phospho-glyceroyl phosphate + NADH + H(+) [RHEA:10300] PMID:20620151
  Location: Cytoplasm
  Evidence for the pathway: curator inference (PMID:20620151)
Step 1 of 5: Glyceraldehyde-3-phosphate dehydrogenase 2, gene gapA2 (SAR1766), UniProt Q6GG19, EC 1.2.1.12
  D-glyceraldehyde 3-phosphate + phosphate + NAD(+) = (2R)-3-phospho-glyceroyl phosphate + NADH + H(+) [RHEA:10300]
  Location: Cytoplasm
  Evidence for the pathway: curator inference
Step 2 of 5: Phosphoglycerate kinase, gene pgk (SAR0829), UniProt Q6GIL7, EC 2.7.2.3
  (2R)-3-phosphoglycerate + ATP = (2R)-3-phospho-glyceroyl phosphate + ADP [RHEA:14801]
  Location: Cytoplasm
  Evidence for the pathway: by sequence model
Step 3 of 5: 2,3-bisphosphoglycerate-dependent phosphoglycerate mutase, gene gpmA (SAR2506), UniProt Q6GE17, EC 5.4.2.11
  (2R)-2-phosphoglycerate = (2R)-3-phosphoglycerate [RHEA:15901]
  Evidence for the pathway: by sequence model
Step 3 of 5: 2,3-bisphosphoglycerate-independent phosphoglycerate mutase, gene gpmI (SAR0831), UniProt Q6GIL5, EC 5.4.2.12
  (2R)-2-phosphoglycerate = (2R)-3-phosphoglycerate [RHEA:15901]
  Cofactors: Mn(2+)
  Evidence for the pathway: by sequence model
Step 4 of 5: Enolase, gene eno (SAR0832), UniProt Q6GIL4, EC 4.2.1.11
  (2R)-2-phosphoglycerate = phosphoenolpyruvate + H2O [RHEA:10164]
  Cofactors: Mg(2+)
  Location: Cytoplasm. Secreted. Cell surface
  Evidence for the pathway: by sequence model
Step 5 of 5: Pyruvate kinase, gene pyk (SAR1776), UniProt Q6GG09, EC 2.7.1.40
  pyruvate + ATP = phosphoenolpyruvate + ADP + H(+) [RHEA:18157]
  Cofactors: Mg(2+), K(+)
